Reaction: NADH + 2 H(+) + W-carboxy leukotriene B4 = 20-oxo-leukotriene B4 + NAD(+) + H2O
Mass and charge balanced.

The same reaction in each source database:
- BiGG: 2 H+ + Nicotinamide adenine dinucleotide - reduced + W-carboxy leukotriene B4 = H2O H2O + Nicotinamide adenine dinucleotide + 20-oxo-leukotriene B4
- VMH: Water + Nicotinamide adenine dinucleotide + 20-oxo-leukotriene B4 => 2 h + Nicotinamide adenine dinucleotide - reduced + w-carboxy leukotriene B4

Names: Aldehyde Dehydrogenase (NAD+)

Source identifiers: BiGG RE3012C, BiGG RE3012M, BiGG RE3012R, VMH RE3012C, VMH RE3012M, VMH RE3012R
MetaNetX MNXR103766
